Canonical pathway; (b) heat map of the genes related to the colitis signaling pathway in colonic epithelial cells obtained from wild-type (WT) and Slc5a8-null (KO) mice fed the fiber-free diet (FF-diet)
Deficiency of Dietary Fiber in Slc5a8-Null Mice Promotes Bacterial Dysbiosis and Alters Colonic Epithelial Transcriptome towards Proinflammatory Milieu. Sathish Sivaprakasam, et al. Can J Gastroenterol Hepatol. 2019;2019:2543082. PMC6949682, F5

(a) Canonical pathway; (b) heat map of the genes related to the colitis signaling pathway in colonic epithelial cells obtained from wild-type (WT) and Slc5a8-null (KO) mice fed the fiber-free diet (FF-diet). The significant pathway and DEGs were obtained via Ingenuity Pathway Analysis (IPA).

Text mining of the figure suggests these Homo sapiens genes: CMA1, KISS1R, GPR173, GNRH1, INHA, DPPA3, CIART, HLA-A, PPARA, TDG, VNN1, C9, HSD3B1, CD3D, SLC13A1, CD3E, KRT13, VIP, IGHG1, F2RL2, CYP2C9, TLR2, NOS2, NOX1, DOK2, TBX21, TPSB2, PTPN5, STXBP1, CYP3A5, DEFA3, MAX
